L-arginine biosynthesis in Clostridium botulinum (strain Okra / Type B1)

Class: Amino-acid biosynthesis

Regulator: Arginine repressor, gene argR (CLD_2759), UniProt B1IMN1
  Location: Cytoplasm
  Function: Regulates arginine biosynthesis genes.

Sub-pathway: L-arginine from L-ornithine and carbamoyl phosphate
Step 2 of 3: Argininosuccinate synthase, gene argG (CLD_1894), UniProt B1IK08, EC 6.3.4.5
  L-citrulline + L-aspartate + ATP = 2-(N(omega)-L-arginino)succinate + AMP + diphosphate + H(+) [RHEA:10932]
  Location: Cytoplasm
  Evidence for the pathway: by sequence model
Step 3 of 3: Argininosuccinate lyase, gene argH (CLD_1895), UniProt B1IK07, EC 4.3.2.1
  2-(N(omega)-L-arginino)succinate = fumarate + L-arginine [RHEA:24020]
  Location: Cytoplasm
  Evidence for the pathway: by sequence model
